Type: protein
Organism: Homo sapiens

Targets:
- [this protein] up-regulates Differentiation (phenotype) (indirect). PMID 28137827
- [this protein] down-regulates Differentiation (phenotype) (indirect). PMID 18809714
- [this protein] down-regulates Macrophage_differentiation (phenotype) (indirect). PMID 18809714
- [this protein] up-regulates the activity of AGER by binding. PMID 28137827
- [this protein] up-regulates the activity of TLR4 by binding. PMID 28137827
- [this protein] stabilizes Tubulin (protein family) by binding. PMID 16690079
- [this protein] is a component of Calprotectin complex (complex). PMID 9867828

Regulator: S100A9
Identifier: P06702
Protein name: Protein S100-A9